MNXR201149: reaction in the MetaNetX namespace

Reaction: 4 S-adenosyl-L-homocysteine + 8 diphosphate + PF1022C + 8 H(+) + 8 AMP = 4 L-leucine + 4 S-adenosyl-L-methionine + (R)-lactate + 8 ATP + 3 (R)-3-phenyllactate
Mass and charge balanced.
Compounds:
- S-adenosyl-L-homocysteine (MNXM1102167; chebi:57856), C14H20N6O5S, charge 0, SMILES NC1=NC=NC2=C1N=CN2[C@@H]1O[C@H](CSCC[C@H]([NH3+])C(=O)[O-])[C@@H](O)[C@H]1O
- diphosphate (MNXM11; chebi:33019), HO7P2, charge -3, SMILES [H]OP(=O)([O-])OP(=O)([O-])[O-]
- PF1022C (MNXM1372910; chebi:180463), C58H80N4O12, charge 0, SMILES CC(C)C[C@H]1C(=O)O[C@H](CC2=CC=CC=C2)C(=O)N(C)[C@@H](CC(C)C)C(=O)O[C@H](CC2=CC=CC=C2)C(=O)N(C)[C@@H](CC(C)C)C(=O)O[C@H](CC2=CC=CC=C2)C(=O)N(C)[C@@H](CC(C)C)C(=O)O[C@H](C)C(=O)N1C
- H(+) (MNXM1; mnx:PROTON), H, charge 1, SMILES [H+]
- AMP (MNXM728294; chebi:456215), C10H12N5O7P, charge -2, SMILES NC1=NC=NC2=C1N=CN2[C@@H]1O[C@H](COP(=O)([O-])[O-])[C@@H](O)[C@H]1O
- L-leucine (MNXM1106761; chebi:57427), C6H13NO2, charge 0, SMILES CC(C)C[C@H]([NH3+])C(=O)[O-]
- S-adenosyl-L-methionine (MNXM1363767; chebi:59789), C15H23N6O5S, charge 1, SMILES C[S+](CC[C@H]([NH3+])C(=O)[O-])C[C@H]1O[C@@H](N2C=NC3=C2N=CN=C3N)[C@H](O)[C@@H]1O
- (R)-lactate (MNXM1371362; chebi:16004), C3H5O3, charge -1, SMILES C[C@@H](O)C(=O)[O-]
- ATP (MNXM3; chebi:30616), C10H12N5O13P3, charge -4, SMILES NC1=NC=NC2=C1N=CN2[C@@H]1O[C@H](COP(=O)([O-])OP(=O)([O-])OP(=O)([O-])[O-])[C@@H](O)[C@H]1O
- (R)-3-phenyllactate (MNXM726662; chebi:11009), C9H9O3, charge -1, SMILES O=C([O-])[C@H](O)CC1=CC=CC=C1

The same reaction in each source database:
- Rhea 68760: 3 (R)-3-phenyllactate + (R)-lactate + 4 L-leucine + 4 S-adenosyl-L-methionine + 8 ATP = PF1022C + 8 AMP + 4 S-adenosyl-L-homocysteine + 8 diphosphate + 8 H(+)
